L-valine biosynthesis in Bacillus mycoides (strain KBAB4) (Bacillus weihenstephanensis)

Class: Amino-acid biosynthesis

Sub-pathway: L-valine from pyruvate
Step 3 of 4: Dihydroxy-acid dehydratase, gene ilvD (BcerKBAB4_1710), UniProt A9VPN7, EC 4.2.1.9
  (2R)-2,3-dihydroxy-3-methylbutanoate => 3-methyl-2-oxobutanoate + H2O [RHEA:24809]
  (2R,3R)-2,3-dihydroxy-3-methylpentanoate => (S)-3-methyl-2-oxopentanoate + H2O [RHEA:27694]
  Cofactors: [2Fe-2S] cluster, Mg(2+)
  Function: Functions in the biosynthesis of branched-chain amino acids. Catalyzes the dehydration of (2R,3R)-2,3-dihydroxy-3-methylpentanoate (2,3-dihydroxy-3-methylvalerate) into 2-oxo-3-methylpentanoate (2-oxo-3-methylvalerate) and of (2R)-2,3-dihydroxy-3-methylbutanoate (2,3-dihydroxyisovalerate) into 2-oxo-3-methylbutanoate (2-oxoisovalerate), the penultimate precursor to L-isoleucine and L-valine, respectively.
  Evidence for the pathway: by sequence model
